BFAR
Organism: Homo sapiens
Identifier: Q9NZS9
Protein name: Bifunctional apoptosis regulator

Regulation collected from pathway and interaction resources:
1. BIRC6+RPS27A complex activates BFAR [SIGNOR; PMID 34199813]
2. BIRC6+UBA52 complex activates BFAR [SIGNOR; PMID 34199813]
3. BIRC6+UBB complex activates BFAR [SIGNOR; PMID 34199813]
4. BIRC6+UBC complex activates BFAR [SIGNOR; PMID 34199813]
5. RPS27A+UBE2A complex activates BFAR [SIGNOR; PMID 34199813]
6. RPS27A+UBE2B complex activates BFAR [SIGNOR; PMID 34199813]
7. RPS27A+UBE2C complex activates BFAR [SIGNOR; PMID 34199813]
8. RPS27A+UBE2D1 complex activates BFAR [SIGNOR; PMID 34199813]
9. RPS27A+UBE2D2 complex activates BFAR [SIGNOR; PMID 34199813]
10. RPS27A+UBE2D3 complex activates BFAR [SIGNOR; PMID 34199813]
11. RPS27A+UBE2D4 complex activates BFAR [SIGNOR; PMID 34199813]
12. RPS27A+UBE2E1 complex activates BFAR [SIGNOR; PMID 34199813]
13. RPS27A+UBE2E2 complex activates BFAR [SIGNOR; PMID 34199813]
14. RPS27A+UBE2E3 complex activates BFAR [SIGNOR; PMID 34199813]
15. RPS27A+UBE2G1 complex activates BFAR [SIGNOR; PMID 34199813]
16. RPS27A+UBE2G2 complex activates BFAR [SIGNOR; PMID 34199813]
17. RPS27A+UBE2H complex activates BFAR [SIGNOR; PMID 34199813]
18. RPS27A+UBE2I complex activates BFAR [SIGNOR; PMID 34199813]
19. RPS27A+UBE2J1 complex activates BFAR [SIGNOR; PMID 34199813]
20. RPS27A+UBE2J2 complex activates BFAR [SIGNOR; PMID 34199813]
21. RPS27A+UBE2K complex activates BFAR [SIGNOR; PMID 34199813]
22. RPS27A+UBE2L3 complex activates BFAR [SIGNOR; PMID 34199813]
23. RPS27A+UBE2L5 complex activates BFAR [SIGNOR; PMID 34199813]
24. RPS27A+UBE2L6 complex activates BFAR [SIGNOR; PMID 34199813]
25. RPS27A+UBE2M complex activates BFAR [SIGNOR; PMID 34199813]
26. RPS27A+UBE2N complex activates BFAR [SIGNOR; PMID 34199813]
27. RPS27A+UBE2NL complex activates BFAR [SIGNOR; PMID 34199813]
28. RPS27A+UBE2Q1 complex activates BFAR [SIGNOR; PMID 34199813]
29. RPS27A+UBE2Q2 complex activates BFAR [SIGNOR; PMID 34199813]
30. RPS27A+UBE2R2 complex activates BFAR [SIGNOR; PMID 34199813]
31. RPS27A+UBE2S complex activates BFAR [SIGNOR; PMID 34199813]
32. RPS27A+UBE2T complex activates BFAR [SIGNOR; PMID 34199813]
33. RPS27A+UBE2U complex activates BFAR [SIGNOR; PMID 34199813]
34. RPS27A+UBE2V1 complex activates BFAR [SIGNOR; PMID 34199813]
35. RPS27A+UBE2V2 complex activates BFAR [SIGNOR; PMID 34199813]
36. RPS27A+UBE2W complex activates BFAR [SIGNOR; PMID 34199813]
37. RPS27A+UBE2Z complex activates BFAR [SIGNOR; PMID 34199813]
38. UBA52+UBE2A complex activates BFAR [SIGNOR; PMID 34199813]
39. UBA52+UBE2B complex activates BFAR [SIGNOR; PMID 34199813]
40. UBA52+UBE2C complex activates BFAR [SIGNOR; PMID 34199813]
41. UBA52+UBE2D1 complex activates BFAR [SIGNOR; PMID 34199813]
42. UBA52+UBE2D2 complex activates BFAR [SIGNOR; PMID 34199813]
43. UBA52+UBE2D3 complex activates BFAR [SIGNOR; PMID 34199813]
44. UBA52+UBE2D4 complex activates BFAR [SIGNOR; PMID 34199813]
45. UBA52+UBE2E1 complex activates BFAR [SIGNOR; PMID 34199813]
46. UBA52+UBE2E2 complex activates BFAR [SIGNOR; PMID 34199813]
47. UBA52+UBE2E3 complex activates BFAR [SIGNOR; PMID 34199813]
48. UBA52+UBE2G1 complex activates BFAR [SIGNOR; PMID 34199813]
49. UBA52+UBE2G2 complex activates BFAR [SIGNOR; PMID 34199813]
50. UBA52+UBE2H complex activates BFAR [SIGNOR; PMID 34199813]
51. UBA52+UBE2I complex activates BFAR [SIGNOR; PMID 34199813]
52. UBA52+UBE2J1 complex activates BFAR [SIGNOR; PMID 34199813]
53. UBA52+UBE2J2 complex activates BFAR [SIGNOR; PMID 34199813]
54. UBA52+UBE2K complex activates BFAR [SIGNOR; PMID 34199813]
55. UBA52+UBE2L3 complex activates BFAR [SIGNOR; PMID 34199813]
56. UBA52+UBE2L5 complex activates BFAR [SIGNOR; PMID 34199813]
57. UBA52+UBE2L6 complex activates BFAR [SIGNOR; PMID 34199813]
58. UBA52+UBE2M complex activates BFAR [SIGNOR; PMID 34199813]
59. UBA52+UBE2N complex activates BFAR [SIGNOR; PMID 34199813]
60. UBA52+UBE2NL complex activates BFAR [SIGNOR; PMID 34199813]
61. UBA52+UBE2Q1 complex activates BFAR [SIGNOR; PMID 34199813]
62. UBA52+UBE2Q2 complex activates BFAR [SIGNOR; PMID 34199813]
63. UBA52+UBE2R2 complex activates BFAR [SIGNOR; PMID 34199813]
64. UBA52+UBE2S complex activates BFAR [SIGNOR; PMID 34199813]
65. UBA52+UBE2T complex activates BFAR [SIGNOR; PMID 34199813]
66. UBA52+UBE2U complex activates BFAR [SIGNOR; PMID 34199813]
67. UBA52+UBE2V1 complex activates BFAR [SIGNOR; PMID 34199813]
68. UBA52+UBE2V2 complex activates BFAR [SIGNOR; PMID 34199813]
69. UBA52+UBE2W complex activates BFAR [SIGNOR; PMID 34199813]
70. UBA52+UBE2Z complex activates BFAR [SIGNOR; PMID 34199813]
71. UBB+UBE2A complex activates BFAR [SIGNOR; PMID 34199813]
72. UBB+UBE2B complex activates BFAR [SIGNOR; PMID 34199813]
73. UBB+UBE2C complex activates BFAR [SIGNOR; PMID 34199813]
74. UBB+UBE2D1 complex activates BFAR [SIGNOR; PMID 34199813]
75. UBB+UBE2D2 complex activates BFAR [SIGNOR; PMID 34199813]
76. UBB+UBE2D3 complex activates BFAR [SIGNOR; PMID 34199813]
77. UBB+UBE2D4 complex activates BFAR [SIGNOR; PMID 34199813]
78. UBB+UBE2E1 complex activates BFAR [SIGNOR; PMID 34199813]
79. UBB+UBE2E2 complex activates BFAR [SIGNOR; PMID 34199813]
80. UBB+UBE2E3 complex activates BFAR [SIGNOR; PMID 34199813]
81. UBB+UBE2G1 complex activates BFAR [SIGNOR; PMID 34199813]
82. UBB+UBE2G2 complex activates BFAR [SIGNOR; PMID 34199813]
83. UBB+UBE2H complex activates BFAR [SIGNOR; PMID 34199813]
84. UBB+UBE2I complex activates BFAR [SIGNOR; PMID 34199813]
85. UBB+UBE2J1 complex activates BFAR [SIGNOR; PMID 34199813]
86. UBB+UBE2J2 complex activates BFAR [SIGNOR; PMID 34199813]
87. UBB+UBE2K complex activates BFAR [SIGNOR; PMID 34199813]
88. UBB+UBE2L3 complex activates BFAR [SIGNOR; PMID 34199813]
89. UBB+UBE2L5 complex activates BFAR [SIGNOR; PMID 34199813]
90. UBB+UBE2L6 complex activates BFAR [SIGNOR; PMID 34199813]
91. UBB+UBE2M complex activates BFAR [SIGNOR; PMID 34199813]
92. UBB+UBE2N complex activates BFAR [SIGNOR; PMID 34199813]
93. UBB+UBE2NL complex activates BFAR [SIGNOR; PMID 34199813]
94. UBB+UBE2Q1 complex activates BFAR [SIGNOR; PMID 34199813]
95. UBB+UBE2Q2 complex activates BFAR [SIGNOR; PMID 34199813]
96. UBB+UBE2R2 complex activates BFAR [SIGNOR; PMID 34199813]
97. UBB+UBE2S complex activates BFAR [SIGNOR; PMID 34199813]
98. UBB+UBE2T complex activates BFAR [SIGNOR; PMID 34199813]
99. UBB+UBE2U complex activates BFAR [SIGNOR; PMID 34199813]
100. UBB+UBE2V1 complex activates BFAR [SIGNOR; PMID 34199813]
101. UBB+UBE2V2 complex activates BFAR [SIGNOR; PMID 34199813]
102. UBB+UBE2W complex activates BFAR [SIGNOR; PMID 34199813]
103. UBB+UBE2Z complex activates BFAR [SIGNOR; PMID 34199813]
104. UBC+UBE2A complex activates BFAR [SIGNOR; PMID 34199813]
105. UBC+UBE2B complex activates BFAR [SIGNOR; PMID 34199813]
106. UBC+UBE2C complex activates BFAR [SIGNOR; PMID 34199813]
107. UBC+UBE2D1 complex activates BFAR [SIGNOR; PMID 34199813]
108. UBC+UBE2D2 complex activates BFAR [SIGNOR; PMID 34199813]
109. UBC+UBE2D3 complex activates BFAR [SIGNOR; PMID 34199813]
110. UBC+UBE2D4 complex activates BFAR [SIGNOR; PMID 34199813]
111. UBC+UBE2E1 complex activates BFAR [SIGNOR; PMID 34199813]
112. UBC+UBE2E2 complex activates BFAR [SIGNOR; PMID 34199813]
113. UBC+UBE2E3 complex activates BFAR [SIGNOR; PMID 34199813]
114. UBC+UBE2G1 complex activates BFAR [SIGNOR; PMID 34199813]
115. UBC+UBE2G2 complex activates BFAR [SIGNOR; PMID 34199813]
116. UBC+UBE2H complex activates BFAR [SIGNOR; PMID 34199813]
117. UBC+UBE2I complex activates BFAR [SIGNOR; PMID 34199813]
118. UBC+UBE2J1 complex activates BFAR [SIGNOR; PMID 34199813]
119. UBC+UBE2J2 complex activates BFAR [SIGNOR; PMID 34199813]
120. UBC+UBE2K complex activates BFAR [SIGNOR; PMID 34199813]
121. UBC+UBE2L3 complex activates BFAR [SIGNOR; PMID 34199813]
122. UBC+UBE2L5 complex activates BFAR [SIGNOR; PMID 34199813]
123. UBC+UBE2L6 complex activates BFAR [SIGNOR; PMID 34199813]
124. UBC+UBE2M complex activates BFAR [SIGNOR; PMID 34199813]
125. UBC+UBE2N complex activates BFAR [SIGNOR; PMID 34199813]
126. UBC+UBE2NL complex activates BFAR [SIGNOR; PMID 34199813]
127. UBC+UBE2Q1 complex activates BFAR [SIGNOR; PMID 34199813]
128. UBC+UBE2Q2 complex activates BFAR [SIGNOR; PMID 34199813]
129. UBC+UBE2R2 complex activates BFAR [SIGNOR; PMID 34199813]
130. UBC+UBE2S complex activates BFAR [SIGNOR; PMID 34199813]
131. UBC+UBE2T complex activates BFAR [SIGNOR; PMID 34199813]
132. UBC+UBE2U complex activates BFAR [SIGNOR; PMID 34199813]
133. UBC+UBE2V1 complex activates BFAR [SIGNOR; PMID 34199813]
134. UBC+UBE2V2 complex activates BFAR [SIGNOR; PMID 34199813]
135. UBC+UBE2W complex activates BFAR [SIGNOR; PMID 34199813]
136. UBC+UBE2Z complex activates BFAR [SIGNOR; PMID 34199813]
137. Signalling regulators without a cited paper, each activates BFAR: FYN, MAPK11, MAPK14, PRKCA, PRKCZ, RAF1 [Wang]
138. hsa-miR-424-5p targets the mRNA of BFAR [miRTarBase; PMID 32483702]
139. Binding partners, no direction known: ABCB11 [KEGG]; ABCB4 [KEGG]; ABCC2 [KEGG]; BCL2 [HPRD, Lit-BM-17; PMID 10716992]; NR0B2 [KEGG]; UBE2D2 [HINT, Lit-BM-17, SPIKE; PMID 21068390, 19549727]; UBE2D3 [HINT, Lit-BM-17, SPIKE; PMID 21068390, 19549727]; UBE2K [HuRI, IntAct; PMID 32296183, 32814053]

Intercellular roles and location: intracellular, transmembrane